L-proline biosynthesis in Burkholderia multivorans (strain ATCC 17616 / 249)

Class: Amino-acid biosynthesis

Sub-pathway: L-glutamate 5-semialdehyde from L-glutamate
Step 1 of 2: Glutamate 5-kinase, gene proB (Bmul_2799), UniProt A9AI59, EC 2.7.2.11
  L-glutamate + ATP = L-glutamyl 5-phosphate + ADP [RHEA:14877]
  Location: Cytoplasm
  Function: Catalyzes the transfer of a phosphate group to glutamate to form L-glutamate 5-phosphate.
  Evidence for the pathway: by sequence model
